One subsystem of Casini2022 - Methanothermobacter marburgensis Marburg (BioModels MODEL2211290003), a genome-scale metabolic model of Methanothermobacter marburgensis str. Marburg: 1 reaction and 1 gene.

1. cds: Cysteine desulfurase, EC 2.8.1.7
   Enzyme-cysteine + L-Cysteine <-> Enzyme-S-sulfanylcysteine + L-Alanine  (cytosol)
   Genes: ISG34_08760
   KEGG R07460

Subsystem: Methanogenesis: FeS-centers of hydrogenases, Fmd, Fwd, Hdr and ferredoxins synthesis